A compound

[Properties]
- Formula: C36H60O2
- Exact mass: 524.4593
- Mol weight: 524.86

[Reactions]
- this compound + H2O <=> 11-cis-Retinol + Hexadecanoic acid (R03049, EC 3.1.1.63)
- Palmitoyl-CoA + 11-cis-Retinol <=> CoA + this compound (R08381, EC 2.3.1.76)
- Palmitoylphosphatidylcholine + 11-cis-Retinol <=> this compound + 2-Acyl-sn-glycero-3-phosphocholine (R08389, EC 2.3.1.135)

[Pathways]
- Retinol metabolism (map00830)
- Metabolic pathways (map01100)

[Classification]
- Lipids > PR  Prenol lipids > PR01 Isoprenoids > PR0109 Retinoids

The compound described above: 11-cis-Retinyl palmitate
KEGG compound C03455

[Cross-references]
- PubChem: 6275
- ChEBI: 16254
- LIPIDMAPS: LMPR01090052
- J-GLOBAL: J1.321.777G
